Relations of Homo sapiens NADSYN1 in PathBank, through Pathway Commons
Pathway Commons derived these pairs by rule from the database's reactions. Any PMIDs belong to those reactions, and may not test the pair.

NADSYN1 catalyses a step that follows the step catalysed by ACSS2; ASNS; DBH; ITPK1; NME6; PIK3CA; PKLR; PRPS1L1; SLC1A5 [PMID 8702519, 10698697, 12547821, 14530974].
NADSYN1 catalyses a step that precedes the step catalysed by ACSS1; ACSS2; ACSS3; ADSL; AK1 [PMID 12547821]; AMPD1 [PMID 1400401, 1429593, 2345176, 9857047, 12547821]; APRT; ASNS; DARS1 [PMID 8188258, 12547821]; EPRS1 [PMID 8188258, 12547821]; FPGS [PMID 1409616, 8662720, 10777604, 12547821]; FTCD; GAPDH; GOT1 [PMID 2225456, 3346220, 6930651, 7113743, 7460273, 12547821 and 2 more]; HSD17B3; MDH1; NARS1; PRPS1L1; PSAT1 [PMID 12547821, 12633500]; SEPHS2; SLC25A22 [PMID 11897791, 12547821, 14598172, 15592994, 34679360]; TAT; UGDH.